Reaction: S-Adenosyl-L-methionine + Cob(I)alamin <=> S-Adenosyl-L-homocysteine + Methylcobalamin
KEGG reaction R13182

## Equation
S-Adenosyl-L-methionine + Cob(I)alamin <=> S-Adenosyl-L-homocysteine + Methylcobalamin

## Compounds
- S-Adenosyl-L-methionine (C00019, C15H22N6O5S)
- S-Adenosyl-L-homocysteine (C00021, C14H20N6O5S)
- Cob(I)alamin (C00853, C62H89CoN13O14P)
- Methylcobalamin (C06453, C63H91CoN13O14P)

## Substrate-product pairs
- S-Adenosyl-L-methionine / S-Adenosyl-L-homocysteine (RC00003)
- Cob(I)alamin / Methylcobalamin (RC01144)

## Enzymes
- tryptophan 2-C-methyltransferase (EC 2.1.1.106)
- cytidylyl-2-hydroxyethylphosphonate methyltransferase (EC 2.1.1.308)
- N-acetyldemethylphosphinothricin P-methyltransferase (EC 2.1.1.326)
- gentamicin X2 methyltransferase (EC 2.1.1.390)
- 2-(S-pantetheinyl)-carbapenam-3-carboxylate methyltransferase (EC 2.1.1.394)

## Comment
- the second step of two-step reaction (see R08547, R13409+R13182, ec 2.1.1.106)
- the first step of three-step reaction (see R12497, R13182+R13410+R13183, ec 2.1.1.308)
- the first step of three-step reaction (see R13411, R13182+R13412+R13183, ec 2.1.1.326)
- the first step of three-step reaction (see R13180, R13182+R11294+R13183, ec 2.1.1.390)
- the first step of three-step reaction (see R13357, R13182+R13414+R13183 / R13358, R13182+R13415+R13183, ec 2.1.1.394)

## Cross-references
- RHEA: 76298
